Curated chemical-gene interactions, Comparative Toxicogenomics Database
Organism: Sus scrofa

Interactions in context:
- chromium mesoporphyrin inhibits the reaction [[HMOX1 protein results in increased metabolism of the compound] which results in increased abundance of Carbon Monoxide] (PMID 16751286)
- HMOX1 protein results in increased metabolism of the compound (PMID 16751286)
- [HMOX1 protein results in increased metabolism of the compound] which results in increased abundance of Carbon Monoxide (PMID 16751286)
- tin protoporphyrin IX inhibits the reaction [[HMOX1 protein results in increased metabolism of the compound] which results in increased abundance of Carbon Monoxide] (PMID 16751286)

Compound: Heme (MeSH D006418)
